Pathway: siroheme biosynthesis
Organism: Salmonella schwarzengrund (strain CVM19633)

Class: Porphyrin-containing compound metabolism

Sub-pathway: precorrin-2 from uroporphyrinogen III
Step 1 of 1: Siroheme synthase, gene cysG (SeSA_A3675), UniProt B4TY38, EC 2.1.1.107, 1.3.1.76, 4.99.1.4
  uroporphyrinogen III + 2 S-adenosyl-L-methionine = precorrin-2 + 2 S-adenosyl-L-homocysteine + H(+) [RHEA:32459]
  precorrin-2 + NAD(+) = sirohydrochlorin + NADH + 2 H(+) [RHEA:15613]
  siroheme + 2 H(+) = sirohydrochlorin + Fe(2+) [RHEA:24360]
  Evidence for the pathway: by sequence model

Sub-pathway: sirohydrochlorin from precorrin-2
Step 1 of 1: Siroheme synthase, gene cysG (SeSA_A3675), UniProt B4TY38, EC 2.1.1.107, 1.3.1.76, 4.99.1.4
  uroporphyrinogen III + 2 S-adenosyl-L-methionine = precorrin-2 + 2 S-adenosyl-L-homocysteine + H(+) [RHEA:32459]
  precorrin-2 + NAD(+) = sirohydrochlorin + NADH + 2 H(+) [RHEA:15613]
  siroheme + 2 H(+) = sirohydrochlorin + Fe(2+) [RHEA:24360]
  Evidence for the pathway: by sequence model

Sub-pathway: siroheme from sirohydrochlorin
Step 1 of 1: Siroheme synthase, gene cysG (SeSA_A3675), UniProt B4TY38, EC 2.1.1.107, 1.3.1.76, 4.99.1.4
  uroporphyrinogen III + 2 S-adenosyl-L-methionine = precorrin-2 + 2 S-adenosyl-L-homocysteine + H(+) [RHEA:32459]
  precorrin-2 + NAD(+) = sirohydrochlorin + NADH + 2 H(+) [RHEA:15613]
  siroheme + 2 H(+) = sirohydrochlorin + Fe(2+) [RHEA:24360]
  Evidence for the pathway: by sequence model
